Glycine biosynthesis in Parasynechococcus marenigrum (strain WH8102)

Class: Amino-acid biosynthesis

Sub-pathway: glycine from L-serine
Step 1 of 1: Serine hydroxymethyltransferase, gene glyA (SYNW0259), UniProt Q7U9J7, EC 2.1.2.1
  (6R)-5,10-methylene-5,6,7,8-tetrahydrofolate + glycine + H2O = (6S)-5,6,7,8-tetrahydrofolate + L-serine [RHEA:15481]
  Cofactors: pyridoxal 5'-phosphate
  Location: Cytoplasm
  Evidence for the pathway: by sequence model
